citrate(in) + 2-oxoglutarate(out) = citrate(out) + 2-oxoglutarate(in)
Rhea reaction RHEA:71763

Left side:
- citrate [citrate(3−)] (inside): CHEBI:16947; formula C6H5O7, charge -3; SMILES O=C([O-])CC(O)(CC(=O)[O-])C(=O)[O-]
- 2-oxoglutarate [2-oxoglutarate(2−)] (outside): CHEBI:16810; formula C5H4O5, charge -2; SMILES O=C([O-])CCC(=O)C(=O)[O-]
Right side:
- citrate [citrate(3−)] (outside): CHEBI:16947; formula C6H5O7, charge -3; SMILES O=C([O-])CC(O)(CC(=O)[O-])C(=O)[O-]
- 2-oxoglutarate [2-oxoglutarate(2−)] (inside): CHEBI:16810; formula C5H4O5, charge -2; SMILES O=C([O-])CCC(=O)C(=O)[O-]
Reaction SMILES (left to right): O=C([O-])CC(O)(CC(=O)[O-])C(=O)[O-].O=C([O-])CCC(=O)C(=O)[O-]>>O=C([O-])CC(O)(CC(=O)[O-])C(=O)[O-].O=C([O-])CCC(=O)C(=O)[O-]
Status: approved, transport across a membrane, chemically balanced.

Enzymes curated in Swiss-Prot (6 proteins, 6 organisms):
- Homo sapiens (Human): SLC25A21, Mitochondrial 2-oxodicarboxylate carrier (Q9BQT8; experimental; PMID:11083877)
- Bos taurus (Bovine): SLC25A21, Mitochondrial 2-oxodicarboxylate carrier (A0JN87; by similarity)
- Dictyostelium discoideum (Social amoeba): mcfT, Probable mitochondrial 2-oxodicarboxylate carrier (Q55GE2; by similarity)
- Mus musculus (Mouse): Slc25a21, Mitochondrial 2-oxodicarboxylate carrier (Q8BZ09; by similarity)
- Pongo abelii (Sumatran orangutan) (Pongo pygmaeus abelii): SLC25A21, Mitochondrial 2-oxodicarboxylate carrier (Q5RFB7; by similarity)
- Rattus norvegicus (Rat): Slc25a21, Mitochondrial 2-oxodicarboxylate carrier (Q99JD3; by similarity)

Literature: PMID:11083877
